ARHGAP15 (Rho GTPase activating protein 15)
Signalling relations curated in SPIKE. Organism: Homo sapiens.

- Member of: RhoGAPs (family)
- Interacts with: RAC1 [PMID 12650940]